Left side:
- 1-(13Z-docosenoyl)-glycerol [1-erucoylglycerol]: CHEBI:142498; formula C25H48O4, charge 0; SMILES CCCCCCCC/C=C\CCCCCCCCCCCC(=O)OCC(O)CO
- H2O [water]: CHEBI:15377; formula H2O, charge 0; SMILES O
Right side:
- (13Z)-docosenoate [erucate]: CHEBI:32393; formula C22H41O2, charge -1; SMILES CCCCCCCC/C=C\CCCCCCCCCCCC(=O)[O-]
- glycerol: CHEBI:17754; formula C3H8O3, charge 0; SMILES OCC(O)CO
- H(+) [hydron]: CHEBI:15378; formula H, charge 1; SMILES [H+]
Reaction SMILES (left to right): CCCCCCCC/C=C\CCCCCCCCCCCC(=O)OCC(O)CO.[H]O[H]>>CCCCCCCC/C=C\CCCCCCCCCCCC(=O)[O-].OCC(O)CO.[H+]
Status: approved, chemically balanced.

Literature: PMID:30237167

These participants make up RHEA:58084: 1-(13Z-docosenoyl)-glycerol + H2O = (13Z)-docosenoate + glycerol + H(+)
Gene Ontology function: GO:0047372 monoacylglycerol lipase activity
Specific form of: a 1-acylglycerol + H2O = glycerol + a fatty acid + H(+) (RHEA:34019)
